# The Crenarchaeal System for Exchange of DNA (Ced) Family (TC 9.A.53)

Transporter Classification Database family. Class 9: Incompletely Characterized Transport Systems; subclass 9.A: Recognized transporters of unknown biochemical mechanism.

Intercellular transfer of DNA occurs universally, in all domains of life. Upon UV-light treatment, cells of the crenarchaeal genus Sulfolobus express Ups pili, which initiate cell aggregate formation. Within these aggregates, chromosomal DNA, which is used for the repair of DNA double-strand breaks, is exchanged. van Wolferen et al. 2016 identify saci_0568 (CedA; Q4JB69) and saci_0748 (CedB; Q4JAQ5), two genes from Sulfolobus acidocaldarius that are highly induced upon UV treatment, encoding a transmembrane protein and a membrane-bound VirB4/HerA homolog, respectively. DNA transfer assays showed that both proteins are essential for DNA transfer between Sulfolobus cells and act downstream of the Ups pilus system. The system is involved in the import of DNA rather than the export. Thus, Saci_0568 and Saci_0748 are part of a previously unidentified DNA importer. The cedA gene is flanked by two genes, CedA1 and CedA2 that form a complex with CedA and CedB in the membrane (van Wolferen et al. 2016). This transport system occurs widely among the Crenarchaeota.